Organism: Listeria monocytogenes serotype 4b (strain F2365)

Sub-pathway: glycine from L-serine
Step 1 of 1: Serine hydroxymethyltransferase, gene glyA (LMOf2365_2512), UniProt Q71WN9, EC 2.1.2.1
  (6R)-5,10-methylene-5,6,7,8-tetrahydrofolate + glycine + H2O = (6S)-5,6,7,8-tetrahydrofolate + L-serine [RHEA:15481]
  Cofactors: pyridoxal 5'-phosphate
  Location: Cytoplasm
  Evidence for the pathway: by sequence model

Pathway: glycine biosynthesis (amino-acid biosynthesis) in Listeria monocytogenes serotype 4b (strain F2365).
